Cecropin Superfamily (Transporter Classification Database)

Tamang, D.G. and M.H. Saier, Jr. (2006). The cecropin superfamily of toxic peptides. J. Mol. Microbiol. Biotechnol. 11: 94-103.
1.C.17 - The Cecropin (Cecropin) Family
1.C.18 - The Melittin (Melittin) Family
1.C.32 - The Amphipathic Peptide Mastoparan (Mastoparan) Family
1.C.51 - The Pilosulin (Pilosulin) Family
1.C.52 - The Dermaseptin (Dermaseptin) Family
1.C.62 - The Pseudopleuronectes americanus (flounder) Pleurocidin (Pleurocidin) Family
1.C.76 - The Pore-forming Maculatin Peptide (Maculatin) Family
1.C.124 - The Antimicrobial Pore-forming Pandinin (Pin) Family